HNF1B (Homo sapiens): relations recorded in Comparative Toxicogenomics Database
Pathway Commons computed the links between genes from records about chemicals. Many just mean that two genes share a chemical or a treatment in the cited papers.

HNF1B catalyses a step that precedes the step catalysed by GSR [PMID 1901343, 32623698]; LDHB [PMID 23437403, 32623698]; NNT [PMID 23504317, 32623698]; NR1I3 [PMID 32428594, 32623698]; PC [PMID 23504317, 32623698]; SOD1 [PMID 29419416, 32623698].
HNF1B changes the state of ADIPOQ [PMID 24802182, 32623698]; AGER [PMID 19833897, 32623698]; ALB [PMID 16313995, 32623698]; APOB [PMID 19489629, 32623698]; APOE [PMID 24802182, 32623698]; AZGP1 [PMID 24802182, 32623698]; BID [PMID 12388107, 19587355, 32623698]; C1R [PMID 24802182, 32623698]; C1S [PMID 24802182, 32623698]; CALU [PMID 24802182, 32623698]; CASP1 [PMID 27783111, 32623698, 35607288, 35961541]; CASP3 [PMID 17309078, 18004065, 22524206, 23453443, 24349266, 24451382 and 8 more]; CASP9 [PMID 30431688, 32623698]; CCL2 [PMID 16600694, 17665966, 19158351, 22036992, 23329836, 32613381 and 1 more]; CEACAM1 [PMID 19924377, 32623698]; CEBPA [PMID 24376792, 32623698]; CEBPB [PMID 24376792, 32623698]; CEBPD [PMID 24376792, 32623698]; CFL1 [PMID 24802182, 32623698]; CHD2 [PMID 29042441, 32623698]; COL1A1 [PMID 24802182, 32623698]; COL1A2 [PMID 24802182, 32623698]; COL3A1 [PMID 24802182, 32623698]; COL4A2 [PMID 24802182, 32623698]; COL5A1 [PMID 24802182, 32623698].
HNF1B changes the state of COL6A1 [PMID 24802182, 32623698]; COL6A2 [PMID 24802182, 32623698]; CTSL [PMID 24802182, 32623698]; CXCL5 [PMID 32613381, 32623698]; CXCL8 [PMID 17665966, 21682256, 32623698, 35264022]; DAXX [PMID 14505347, 32623698]; EDN1 [PMID 24376792, 32623698]; ENO1 [PMID 24802182, 32623698]; ENO2 [PMID 24802182, 32623698]; EP300 [PMID 25192544, 32623698]; ERBB2 [PMID 18655187, 32623698]; FN1 [PMID 16320596, 21829520, 24802182, 32623698]; GCG [PMID 838844, 32623698]; GH1 [PMID 838844, 32623698]; GHRL [PMID 28834253, 32623698]; GPT [PMID 32623698, 37586544]; GSDMD [PMID 32623698, 35607288]; GSN [PMID 24802182, 32623698]; HBB [PMID 25679220, 28911973, 32623698]; HIBCH [PMID 24802182, 32623698]; HIF1A [PMID 25192544, 32623698]; HMGB1 [PMID 19833897, 32623698]; HNF4A [PMID 17992261, 32623698]; HP [PMID 24802182, 32623698]; HSP90AA1 [PMID 18655187, 32623698].
HNF1B changes the state of HSP90B1 [PMID 24802182, 32623698]; HSPB1 [PMID 24802182, 32623698]; ICAM1 [PMID 15304054, 32623698]; IL18 [PMID 32623698, 34212273, 35607288]; IL1B [PMID 19861503, 26341651, 30031708, 30802477, 31838053, 32623698 and 4 more]; IL6 [PMID 14766238, 15304054, 15528032, 17665966, 21682256, 22036992 and 9 more]; INS [PMID 838844, 9032110, 10430617, 10967106, 15153144, 15531508 and 23 more]; IRS1 [PMID 10430617, 32623698]; JUN [PMID 19833897, 28478229, 32623698]; KCNMA1 [PMID 21413024, 32623698]; KCNMB1 [PMID 21413024, 32623698]; MAFA [PMID 32623698]; MAP3K5 [PMID 14505347, 32623698]; MMP1 [PMID 32623698]; MMP2 [PMID 26179980, 32623698]; MMP9 [PMID 28478229, 32623698]; MTOR [PMID 32623698]; NAMPT [PMID 23536823, 32623698]; NCOR1 [PMID 32623698, 33930463]; NR2F1 [PMID 17992261, 32623698]; PAIP2 [PMID 12820898, 32623698]; PARP1 [PMID 17309078, 28478229, 32623698]; PEBP1 [PMID 24802182, 32623698]; PIK3R1 [PMID 10430617, 32623698]; PKM [PMID 23086999, 32623698].
HNF1B changes the state of PPARGC1A [PMID 32623698, 35445903]; PSMB5 [PMID 24802182, 32623698]; PTGDS [PMID 24802182, 32623698]; PTK2 [PMID 17065336, 17309078, 18973755, 19767878, 19892008, 20224876 and 9 more]; RELA [PMID 19833897, 28478229, 32623698, 33930463]; S100A12 [PMID 19833897, 32623698]; S100A8 [PMID 19833897, 32623698]; S100A9 [PMID 24802182, 32623698]; SELE [PMID 15304054, 32623698]; SERPINE1 [PMID 16320596, 32623698]; SERPINF1 [PMID 24802182, 32623698]; SHBG [PMID 17992261, 32623698]; SIRT1 [PMID 24451382, 32623698]; SLC2A5 [PMID 12820898, 32623698]; SOD1 [PMID 12626432, 32623698]; SOD2 [PMID 17309078, 24802182, 32623698]; SRI [PMID 32623698, 33930463]; TAGLN [PMID 24802182, 32623698]; TAS1R1 [PMID 32623698, 33992720]; TAS1R2 [PMID 32623698, 33992720]; TAS1R3 [PMID 32623698, 33992720]; TCF19 [PMID 29042441, 32623698]; TGFB1 [PMID 17199790, 32623698]; TIMP1 [PMID 24802182, 32623698]; TNF [PMID 11726202, 26341651, 30031708, 30802477, 31838053, 32623698 and 4 more].
HNF1B changes the state of TNFRSF11B [PMID 19924377, 32623698]; TXN [PMID 24802182, 32623698]; UCHL3 [PMID 24802182, 32623698]; VCAM1 [PMID 15304054, 32623698]; VEGFA [PMID 12147617, 32623698]; VIM [PMID 24802182, 32623698]; XBP1 [PMID 31022492, 32623698]; XRCC5 [PMID 22926048, 32623698]; XRCC6 [PMID 22926048, 32623698]; YY1 [PMID 32623698, 35445903].
HNF1B controls expression of PPARG [PMID 32623698].
HNF1B has its expression controlled by PPARG [PMID 32623698].
HNF1B has its state changed by CYP3A4 [PMID 18188457, 19487251]; HSD11B1 [PMID 18188457, 21453287]; SLCO1B1 [PMID 16534140, 18188457, 31299240]; SLCO1B3 [PMID 16534140, 18188457, 31299240].
HNF1B is affected by 2,3,7,8-tetrachlorodibenzodioxine [PMID 20106945, 21632981, 21889950, 24058054]; 2-palmitoylglycerol [PMID 37199045]; CGP 52608 [PMID 28238834]; N(alpha)-methyl-L-tryptophan [PMID 31054353]; PhIP [PMID 20816883]; Resveratrol [PMID 15280659]; S-(1,2-dichlorovinyl)-L-cysteine [PMID 35811015]; aflatoxin B1 [PMID 30157460]; all-trans-retinoic acid [PMID 31600526]; aristolochic acid A [PMID 33212167]; arsenite(3-) [PMID 23974009]; benzo[a]pyrene [PMID 27901495, 32234424]; bisphenol A [PMID 30816183, 32528016, 32623698]; butanal [PMID 26079696]; clothianidin [PMID 31626844]; cyclosporin A [PMID 22416070, 27989131]; dexamethasone [PMID 18188457]; diazinon [PMID 22964155]; dicrotophos [PMID 28302478]; enzalutamide [PMID 30940724]; folic acid [PMID 28752528]; fulvestrant [PMID 32623698]; leflunomide [PMID 28988120]; lipopolysaccharide [PMID 35811015]; methyl methanesulfonate [PMID 23649840].
HNF1B is affected by nickel atom [PMID 14575637]; paracetamol [PMID 21420995]; trichostatin A [PMID 14575637]; urethane [PMID 28818685]; ursodeoxycholic acid [PMID 18188457]; valproic acid [PMID 17292431, 25979313, 29154799].
HNF1B is in a complex with EP300; NR3C1; PPARG; RORA; SLC4A2.